iMM1415: Folate Metabolism
Organism: Mus musculus
50 reactions and 13 genes.

reaction | equation | compartment | EC | gene rule | PMID
FOLR2: Folate reductase | Folate + NADPH → 7,8-Dihydrofolate + NADP+ | cytosol | 1.5.1.3 | Dhfr | -
DHFR: Dihydrofolate reductase | 7,8-Dihydrofolate + H+ + NADPH ⇌ NADP+ + 5,6,7,8-Tetrahydrofolate | cytosol | 1.5.1.3 | Dhfr | -
FPGS: Folylpolyglutamate synthetase | 4 ATP C10H12N5O13P3 + 4 L-Glutamate + 5,6,7,8-Tetrahydrofolate → Pentaglutamyl folate (THF) + 4 ADP C10H12N5O10P2 + 4 H+ + 4 Phosphate | cytosol | - | Fpgs | -
FPGS2: Folylpolyglutamate synthetase | Pentaglutamyl folate (THF) + ATP C10H12N5O13P3 + L-Glutamate → Hexaglutamyl folate (THF) + ADP C10H12N5O10P2 + H+ + Phosphate | cytosol | - | Fpgs | -
FPGS3: Folylpolyglutamate synthetase | Hexaglutamyl folate (THF) + ATP C10H12N5O13P3 + L-Glutamate → Heptaglutamyl folate (THF) + ADP C10H12N5O10P2 + H+ + Phosphate | cytosol | - | Fpgs | -
FTHFLi: Formate-tetrahydrofolate ligase | ATP C10H12N5O13P3 + Formate + 5,6,7,8-Tetrahydrofolate → 10-Formyltetrahydrofolate + ADP C10H12N5O10P2 + Phosphate | cytosol | 6.3.4.3 | Mthfd1 or 286297 | -
FPGS7: Folylpolyglutamate synthetase (10fthf) | 10-Formyltetrahydrofolate + 4 ATP C10H12N5O13P3 + 4 L-Glutamate → 10-formyltetrahydrofolate-[Glu](5) + 4 ADP C10H12N5O10P2 + 4 H+ + 4 Phosphate | cytosol | - | Fpgs | -
FPGS8: Folylpolyglutamate synthetase (10fthf) | 10-formyltetrahydrofolate-[Glu](5) + ATP C10H12N5O13P3 + L-Glutamate → 10-formyltetrahydrofolate-[Glu](6) + ADP C10H12N5O10P2 + H+ + Phosphate | cytosol | - | Fpgs | -
FPGS9: Folylpolyglutamate synthetase (10fthf) | 10-formyltetrahydrofolate-[Glu](6) + ATP C10H12N5O13P3 + L-Glutamate → 10-formyltetrahydrofolate-[Glu](7) + ADP C10H12N5O10P2 + H+ + Phosphate | cytosol | - | Fpgs | -
FTHFDH: 10-formyltetrahydrofolate:NADP+ oxidoreductase | 10-Formyltetrahydrofolate + H2O + NADP+ → CO2 + H+ + NADPH + 5,6,7,8-Tetrahydrofolate | cytosol | 1.5.1.6 | Aldh1l1 | -
MTHFC: Methenyltetrahydrofolate cyclohydrolase | H2O + 5,10-Methenyltetrahydrofolate ⇌ 10-Formyltetrahydrofolate + H+ | cytosol | 3.5.4.9, 1.5.1.15 | Mthfd1 or 285216 or 80068 | -
FPGS4: Folylpolyglutamate synthetase (DHF) | 4 ATP C10H12N5O13P3 + 7,8-Dihydrofolate + 4 L-Glutamate → Pentaglutamyl folate (DHF) + 4 ADP C10H12N5O10P2 + 4 H+ + 4 Phosphate | cytosol | - | Fpgs | -
FPGS5: Folylpolyglutamate  synthetase (DHF) | Pentaglutamyl folate (DHF) + ATP C10H12N5O13P3 + L-Glutamate → Haxglutamyl folate (DHF) + ADP C10H12N5O10P2 + H+ + Phosphate | cytosol | - | Fpgs | -
FPGS6: Folylpolyglutamate synthetase (DHF) | Haxglutamyl folate (DHF) + ATP C10H12N5O13P3 + L-Glutamate → Heptaglutamyl folate (DHF) + ADP C10H12N5O10P2 + H+ + Phosphate | cytosol | - | Fpgs | -
FPGS4m: Folylpolyglutamate synthetase (DHF), mitochondrial | 4 ATP C10H12N5O13P3 + 7,8-Dihydrofolate + 4 L-Glutamate → Pentaglutamyl folate (DHF) + 4 ADP C10H12N5O10P2 + 4 H+ + 4 Phosphate | mitochondria | - | Fpgs | -
FPGS5m: Folylpolyglutamate  synthetase (DHF), mitochondrial | Pentaglutamyl folate (DHF) + ATP C10H12N5O13P3 + L-Glutamate → Haxglutamyl folate (DHF) + ADP C10H12N5O10P2 + H+ + Phosphate | mitochondria | - | Fpgs | -
FPGS6m: Folylpolyglutamate synthetase (DHF), mitochondrial | Haxglutamyl folate (DHF) + ATP C10H12N5O13P3 + L-Glutamate → Heptaglutamyl folate (DHF) + ADP C10H12N5O10P2 + H+ + Phosphate | mitochondria | - | Fpgs | -
FPGSm: Folylpolyglutamate synthetase, mitochondrial | 4 ATP C10H12N5O13P3 + 4 L-Glutamate + 5,6,7,8-Tetrahydrofolate → Pentaglutamyl folate (THF) + 4 ADP C10H12N5O10P2 + 4 H+ + 4 Phosphate | mitochondria | - | Fpgs | -
FPGS2m: Folylpolyglutamate synthetase, mitochondrial | Pentaglutamyl folate (THF) + ATP C10H12N5O13P3 + L-Glutamate → Hexaglutamyl folate (THF) + ADP C10H12N5O10P2 + H+ + Phosphate | mitochondria | - | Fpgs | -
FPGS3m: Folylpolyglutamate synthetase, mitochondrial | Hexaglutamyl folate (THF) + ATP C10H12N5O13P3 + L-Glutamate → Heptaglutamyl folate (THF) + ADP C10H12N5O10P2 + H+ + Phosphate | mitochondria | - | Fpgs | -
FTCD: Formimidoyltransferase cyclodeaminase reversible | 5-Formiminotetrahydrofolate + 2 H+ → 5,10-Methenyltetrahydrofolate + Ammonium | cytosol | 4.3.1.4 | Ftcd or Ftcd | -
MTHFD: Methylenetetrahydrofolate dehydrogenase (NADP) | 5,10-Methylenetetrahydrofolate + NADP+ ⇌ 5,10-Methenyltetrahydrofolate + NADPH | cytosol | 1.5.1.5 | Mthfd1 | -
MTHFD2i: Methylenetetrahydrofolate dehydrogenase  NAD | 5,10-Methylenetetrahydrofolate + NAD+ ⇌ 5,10-Methenyltetrahydrofolate + NADH | cytosol | 1.5.1.15 | 285216 or 80068 | -
FTHFCL: 5 formethyltetrahydrofolate cyclo ligase | 5-Formyltetrahydrofolate + ATP C10H12N5O13P3 → ADP C10H12N5O10P2 + 5,10-Methenyltetrahydrofolate + Phosphate | cytosol | 6.3.3.2 | Mthfs | -
FTHFLmi: Formate tetrahydrofolate ligase  mitochondrial irreversible | ATP C10H12N5O13P3 + Formate + 5,6,7,8-Tetrahydrofolate → 10-Formyltetrahydrofolate + ADP C10H12N5O10P2 + Phosphate | mitochondria | 6.3.4.3 | Mthfd1l | -
FPGS7m: Folylpolyglutamate synthetase (10fthf), mitochondrial | 10-Formyltetrahydrofolate + 4 ATP C10H12N5O13P3 + 4 L-Glutamate → 10-formyltetrahydrofolate-[Glu](5) + 4 ADP C10H12N5O10P2 + 4 H+ + 4 Phosphate | mitochondria | - | Fpgs | -
FPGS8m: Folylpolyglutamate synthetase (10fthf), mitochondrial | 10-formyltetrahydrofolate-[Glu](5) + ATP C10H12N5O13P3 + L-Glutamate → 10-formyltetrahydrofolate-[Glu](6) + ADP C10H12N5O10P2 + H+ + Phosphate | mitochondria | - | Fpgs | -
FPGS9m: Folylpolyglutamate synthetase (10fthf), mitochondrial | 10-formyltetrahydrofolate-[Glu](6) + ATP C10H12N5O13P3 + L-Glutamate → 10-formyltetrahydrofolate-[Glu](7) + ADP C10H12N5O10P2 + H+ + Phosphate | mitochondria | - | Fpgs | -
MTHFCm: Methenyltetrahydrifikate cyclohydrolase  mitochondrial | H2O + 5,10-Methenyltetrahydrofolate ⇌ 10-Formyltetrahydrofolate + H+ | mitochondria | 3.5.4.9, 1.5.1.15 | Mthfd1l or Mthfd2 | -
GGH_10FTHF7GLUe: Gamma-glutamyl hydrolase (10FTHF7GLU), extracellular | 10-formyltetrahydrofolate-[Glu](7) + H2O → 10-formyltetrahydrofolate-[Glu](6) + L-Glutamate | extracellular space | - | Ggh | -
GGH_10FTHF6GLUe: Gamma-glutamyl hydrolase (10FTHF6GLU), extracellular | 10-formyltetrahydrofolate-[Glu](6) + H2O → 10-formyltetrahydrofolate-[Glu](5) + L-Glutamate | extracellular space | - | Ggh | -
GGH_10FTHF5GLUe: Gamma-glutamyl hydrolase (10FTHF5GLU), extracellular | 10-formyltetrahydrofolate-[Glu](5) + 4 H2O → 10-Formyltetrahydrofolate + 4 L-Glutamate | extracellular space | - | Ggh | -
GGH_10FTHF7GLUl: Gamma-glutamyl hydrolase (10FTHF7GLU), lysosomal | 10-formyltetrahydrofolate-[Glu](7) + H2O → 10-formyltetrahydrofolate-[Glu](6) + L-Glutamate | lysosome | - | Ggh | -
GGH_10FTHF6GLUl: Gamma-glutamyl hydrolase (10FTHF6GLU), lysosomal | 10-formyltetrahydrofolate-[Glu](6) + H2O → 10-formyltetrahydrofolate-[Glu](5) + L-Glutamate | lysosome | - | Ggh | -
GGH_10FTHF5GLUl: Gamma-glutamyl hydrolase (10FTHF5GLU), lysosomal | 10-formyltetrahydrofolate-[Glu](5) + 4 H2O → 10-Formyltetrahydrofolate + 4 L-Glutamate | lysosome | - | Ggh | -
GGH_7DHFe: Gamma-glutamyl hydrolase (7DHF), extracellular | Heptaglutamyl folate (DHF) + H2O → Haxglutamyl folate (DHF) + L-Glutamate | extracellular space | - | Ggh | -
GGH_6DHFe: Gamma-glutamyl hydrolase (6DHF), extracellular | Haxglutamyl folate (DHF) + H2O → Pentaglutamyl folate (DHF) + L-Glutamate | extracellular space | - | Ggh | -
GGH_5DHFe: Gamma-glutamyl hydrolase (5DHF), extracellular | Pentaglutamyl folate (DHF) + 4 H2O → 7,8-Dihydrofolate + 4 L-Glutamate | extracellular space | - | Ggh | -
GGH_7DHFl: Gamma-glutamyl hydrolase (7DHF), lysosomal | Heptaglutamyl folate (DHF) + H2O → Haxglutamyl folate (DHF) + L-Glutamate | lysosome | - | Ggh | -
GGH_6DHFl: Gamma-glutamyl hydrolase (6DHF), lysosomal | Haxglutamyl folate (DHF) + H2O → Pentaglutamyl folate (DHF) + L-Glutamate | lysosome | - | Ggh | -
GGH_5DHFl: Gamma-glutamyl hydrolase (5DHF), lysosomal | Pentaglutamyl folate (DHF) + 4 H2O → 7,8-Dihydrofolate + 4 L-Glutamate | lysosome | - | Ggh | -
GGH_7THFe: Gamma-glutamyl hydrolase (7THF), extracellular | Heptaglutamyl folate (THF) + H2O → Hexaglutamyl folate (THF) + L-Glutamate | extracellular space | - | Ggh | -
GGH_6THFe: Gamma-glutamyl hydrolase (6THF), extracellular | Hexaglutamyl folate (THF) + H2O → Pentaglutamyl folate (THF) + L-Glutamate | extracellular space | - | Ggh | -
GGH_5THFe: Gamma-glutamyl hydrolase (5THF), extracellular | Pentaglutamyl folate (THF) + 4 H2O → 4 L-Glutamate + 5,6,7,8-Tetrahydrofolate | extracellular space | - | Ggh | -
GGH_7THFl: Gamma-glutamyl hydrolase (7THF), lysosomal | Heptaglutamyl folate (THF) + H2O → Hexaglutamyl folate (THF) + L-Glutamate | lysosome | - | Ggh | -
GGH_6THFl: Gamma-glutamyl hydrolase (6THF), lysosomal | Hexaglutamyl folate (THF) + H2O → Pentaglutamyl folate (THF) + L-Glutamate | lysosome | - | Ggh | -
GGH_5THFl: Gamma-glutamyl hydrolase (5THF), lysosomal | Pentaglutamyl folate (THF) + 4 H2O → 4 L-Glutamate + 5,6,7,8-Tetrahydrofolate | lysosome | - | Ggh | -
MTHFD2m: Methylenetetrahydrofolate dehydrogenase (NAD), mitochondrial | 5,10-Methylenetetrahydrofolate + NAD+ ⇌ 5,10-Methenyltetrahydrofolate + NADH | mitochondria | 1.5.1.15 | Mthfd2 | -
MTHFDm: Methylenetetrahydrofolate dehydrogenase  NADP   mitochondrial | 5,10-Methylenetetrahydrofolate + NADP+ ⇌ 5,10-Methenyltetrahydrofolate + NADPH | mitochondria | 1.5.1.5 | Mthfd1l or Mthfd2 | -
MTHFR3: 5 10 methylenetetrahydrofolatereductase  NADPH | 2 H+ + 5,10-Methylenetetrahydrofolate + NADPH → 5-Methyltetrahydrofolate + NADP+ | cytosol | 1.5.1.20 | Mthfr | -

Genes: Dhfr, Fpgs, Ftcd, Mthfs, Aldh1l1, Mthfd1, 286297, Mthfd1l, Ggh, 285216, 80068, Mthfd2, Mthfr